Relations of Homo sapiens TBC1D3P1-DHX40P1 in Comparative Toxicogenomics Database, through Pathway Commons

TBC1D3P1-DHX40P1 is affected by all-trans-retinoic acid [PMID 33167477]; benzo[a]pyrene [PMID 30157460]; cadmium atom [PMID 35301059].